Reaction: H(+) + O2 + NADPH + cyclohexanone = hexano-6-lactone + NADP(+) + H2O
Mass and charge balanced.
Compounds:
- H(+) (MNXM1; mnx:PROTON), H, charge 1, SMILES [H+]
- O2 (MNXM735438; chebi:15379), O2, charge 0, SMILES O=O
- NADPH (MNXM738702; chebi:57783), C21H26N7O17P3, charge -4, SMILES NC(=O)C1=CN([C@@H]2O[C@H](COP(=O)([O-])OP(=O)([O-])OC[C@H]3O[C@@H](N4C=NC5=C4N=CN=C5N)[C@H](OP(=O)([O-])[O-])[C@@H]3O)[C@@H](O)[C@H]2O)C=CC1
- cyclohexanone (MNXM835; chebi:17854), C6H10O, charge 0, SMILES O=C1CCCCC1
- hexano-6-lactone (MNXM2682; chebi:17915), C6H10O2, charge 0, SMILES O=C1CCCCCO1
- NADP(+) (MNXM5; chebi:58349), C21H25N7O17P3, charge -3, SMILES NC(=O)C1=CC=C[N+]([C@@H]2O[C@H](COP(=O)([O-])OP(=O)([O-])OC[C@H]3O[C@@H](N4C=NC5=C4N=CN=C5N)[C@H](OP(=O)([O-])[O-])[C@@H]3O)[C@@H](O)[C@H]2O)=C1
- H2O (WATER; mnx:WATER), H2O, charge 0, SMILES [H]O[H]

The same reaction in each source database:
- KEGG: Cyclohexanone + Oxygen + NADPH + H+ <=> epsilon-Caprolactone + NADP+ + H2O
- MetaCyc: cyclohexanone + NADPH + H+ + dioxygen => epsilon-caprolactone + NADP+ + H2O
- Rhea: cyclohexanone + NADPH + O2 + H(+) = hexano-6-lactone + NADP(+) + H2O
- SABIO-RK: H+ + NADPH + O2 + Cyclohexanone = H2O + NADP+ + 6-Hexanolide
- ModelSEED: NADPH + O2 + H+ + Cyclohexanone = H2O + NADP + 2-Oxepanone

Names: cyclohexanone,NADPH:oxygen oxidoreductase (6-hydroxylating 1,2-lactonizing); Cyclohexanone,NADPH:oxygen oxidoreductase (6-hydroxylating 1,2-lactonizing); 1,2-lactonizing); Cyclohexanone,NADPH:oxygen oxidoreductase (6-hydroxylating; R02231; cyclohexanone 1,2-monooxygenase; cyclohexanone monooxygenase; cyclohexanone oxygenase; cyclohexanone,NADPH:oxygen oxidoreductase (lactone-forming); cyclohexanone:NADPH:oxygen oxidoreductase (6-hydroxylating, 1,2-lactonizing)
EC numbers: 1.14.13.22 (cyclohexanone monooxygenase)
Source identifiers: KEGG R02231, MetaCyc CYCLOHEXANONE-MONOOXYGENASE-RXN, Rhea 24068, SABIO-RK 2202, ModelSEED rxn01598
MetaNetX MNXR107393
